Organism: Homo sapiens

Ligands in cell-cell communication lists:
1. Acetylcholine (made or released through CHAT): listed by CellPhoneDB v5; Signaling by Acetylcholine; ligand-receptor

Receptor: CHRNA6+CHRNA4+CHRNB3